Caption: Sphingosine1-phosphate (S1P) signaling pathway involved in ischemic stroke. (A) Schematic outline of S1P metabolism. (B) S1P signaling in post-ischemic brain inflammation. Sphk1 level is elevated in microglia and S1P production is enhanced in activated microglia. S1PR1, S1PR2, and S1PR3 influence microglial activation. Astrocytes interact extensively with microglia. S1P can activate astrocytes while S1PR3 is known to promote astrogliosis in ischemic brain. (C) S1P and recruitment of peripheral lymphocytes. Functional antagonist of S1PR1 can induce receptor internalization and degradation and thereby inhibits peripheral lymphocytes’ recruitment. (D) S1P signaling in sustaining endothelial functions. S1P-S1PR1-nitric oxide regulates vessel dilation to flow. S1PR1 distributes to the abluminal surface of the endothelial cells. Either cell-autonomous S1P or system S1P/analog which penetrates the blood-brain barrier (BBB) can activate endothelial S1PR1 and sustains endothelial function. (E) S1P inhibits the function of P-glycoprotein at the BBB. Brain endothelial S1PR1 may help maintain BBB function by sustaining a proper distribution of tight junction proteins. Endothelial S1PR1 may participate in regulating vesicular transport in the early phase of BBB opening after ischemic stroke. (F) S1P is a chemoattractant for neural progenitor cells (NPC) toward the infarcted area thus facilitating neurogenesis. Sphk, sphingosine kinase; S1P, sphingosine-1-phosphate; S1PR, S1P receptor; NO, nitric oxide; NPC, neural progenitor cells.
Paper: Sphingosine-1-Phosphate Signaling in Ischemic Stroke: From Bench to Bedside and Beyond. Shuo-Qi Zhang, et al. Front Cell Neurosci. 2021;15:781098. PMC8669352, F1
Pathway figure: Sphingosine-1-Phosphate Signaling in Ischemic Stroke: From Bench to Bedside and Beyond
